Relations of Homo sapiens LINC00880 in Comparative Toxicogenomics Database, through Pathway Commons

LINC00880 is affected by O-methyleugenol [PMID 32234424]; benzo[a]pyrene [PMID 32234424]; bisphenol A [PMID 31601247]; fulvestrant [PMID 31601247]; sodium arsenite [PMID 29301061].